# duvelisib
Type: synthetic organic, approved drug

Targets:
- phosphatidylinositol-4,5-bisphosphate 3-kinase catalytic subunit alpha [PIK3CA] (inhibitor, inhibition; pIC50 5.8; human; PMID 24211136)
- phosphatidylinositol-4,5-bisphosphate 3-kinase catalytic subunit beta [PIK3CB] (inhibitor, inhibition; pIC50 7.1; human; PMID 24211136)
- phosphatidylinositol-4,5-bisphosphate 3-kinase catalytic subunit delta [PIK3CD] (inhibitor, inhibition; pIC50 8.6; human; PMID 24211136)
- phosphatidylinositol-4,5-bisphosphate 3-kinase catalytic subunit gamma [PIK3CG] (inhibitor, inhibition; pIC50 7.6; human; PMID 24211136)